penicillin G and penicillin V biosynthesis

5 reactions in ModelSEED biochemistry, ordered through shared intermediates.

1. Phenylacetate:CoA ligase (rxn01842): ATP + CoA + PACT => PPi + AMP + H+ + Phenylacetyl-CoA. EC 6.2.1.30; dG'0 -18.4 +/- 0.6 kcal/mol (eQuilibrator)
2. unnamed reaction (rxn47608): Phenylacetyl-CoA + 6-Aminopenicillanate <=> CoA + Penicillin G. dG'0 -6.8 +/- 0.5 kcal/mol (eQuilibrator)
3. unnamed reaction (rxn47602): Phenoxyacetate + Penicillin G <=> Penicillin V + Phenylacetic acid. dG'0 1.0 +/- 0.3 kcal/mol (eQuilibrator)
4. Phenylacetate:CoA ligase (rxn39345): ATP + CoA + Phenylacetic acid <=> PPi + AMP + Phenylacetyl-CoA. EC 6.2.1.30; dG'0 -3.5 +/- 0.6 kcal/mol (eQuilibrator)
5. unnamed reaction (rxn47314): H2O + Isopenicillin N <=> H+ + L-2-Aminoadipate + 6-Aminopenicillanate. dG'0 -1.5 +/- 0.7 kcal/mol (eQuilibrator)

Classes: Antibiotic Biosynthesis; Secondary Metabolite Biosynthesis